Ndp mouse PMID:18978344
Organism: Mus musculus
Type: Gene Ontology causal activity model
Gene products: Adm, Aplnr, Apod, Ndp, Plvap, Slc38a5

Activities in causal order:
1. activity of Ndp [PMID 18978344]
   is causally upstream of or within step 2 (transcription by RNA polymerase II) [PMID 18978344]
2. transcription by RNA polymerase II
   input: Slc38a5 [PMID 18978344]; Apod [PMID 18978344]; Aplnr [PMID 18978344]; Adm [PMID 18978344]; Plvap [PMID 18978344]
3. activity of Plvap [PMID 18978344]
   occurs in: retina [PMID 18978344]
4. activity of Ndp [PMID 18978344]
   is causally upstream of or within retina vasculature development in camera-type eye [PMID 18978344]
5. activity of Ndp [PMID 18978344]
   is causally upstream of or within retina vasculature morphogenesis in camera-type eye [PMID 18978344]
6. activity of Ndp [PMID 18978344]
   is causally upstream of or within retinal blood vessel morphogenesis [PMID 18978344]